Pathway: 5-phospho-alpha-D-ribose 1-diphosphate biosynthesis
Organism: Methanocaldococcus jannaschii (strain ATCC 43067 / DSM 2661 / JAL-1 / JCM 10045 / NBRC 100440) (Methanococcus jannaschii)

Class: Metabolic intermediate biosynthesis

Sub-pathway: 5-phospho-alpha-D-ribose 1-diphosphate from D-ribose 5-phosphate (route I)
Step 1 of 1: Ribose-phosphate pyrophosphokinase, gene prs (MJ1366), UniProt Q58761, EC 2.7.6.1
  D-ribose 5-phosphate + ATP = 5-phospho-alpha-D-ribose 1-diphosphate + AMP + H(+) [RHEA:15609] PMID:16288921
  Cofactors: Mg(2+)
  Regulation: Activated by inorganic phosphate, with a maximal activity at 190 mM. Above this concentration inorganic phosphate progressively inhibits the kinase. Completely inhibited by ADP, and partially inhibited by alpha,beta-methylene ATP (mATP). Lack of allosteric regulation.
  Location: Cytoplasm
  Function: Involved in the biosynthesis of the central metabolite phospho-alpha-D-ribosyl-1-pyrophosphate (PRPP) via the transfer of pyrophosphoryl group from ATP to 1-hydroxyl of ribose-5-phosphate (Rib-5-P). It can also use dATP as diphosphoryl donor.
  Evidence for the pathway: curator inference (PMID:16288921)
